ykoK regulon
Lactobacillus helveticus DPC 4571, RegPrecise 3

Biological process: Magnesium homeostasis
Effector: Magnesium ion, (Mg2+)
Regulator family: RF00380
Regulog: ykoK - Lactobacillaceae
Regulator type: RNA regulatory element
Size: 2 genes in 2 operons
Method: comparative genomics reconstruction; positions are relative to the first gene's start codon

Regulated operons:
Operon mgtB
  Element: AAATGAACTGTTAGG... at -207 (score 125.6)
  mgtB (lhv_0360): Mg(2+) transport ATPase, P-type 2
Operon mgtB
  Element: AGTAAAACTGTTAGG... at -247 (score 123.3)
  mgtB (lhv_0228): Mg(2+) transport ATPase, P-type 2
